MNXR110220: myrtenal dehydrogenase

Reaction: Reduced acceptor + myrtenic acid = Myrtenal + Acceptor + H2O
Not balanced or not checked.
Compounds:
- Reduced acceptor (MNXM1102419; keggC:C00030)
- myrtenic acid (MNXM12317; chebi:25459), C10H14O2, charge 0, SMILES CC1(C)C2CC=C(C(=O)O)C1C2
- Myrtenal (MNXM7548; keggC:C11939), C10H14O, charge 0, SMILES CC1(C)C2CC=C(C=O)C1C2
- Acceptor (MNXM8975; keggC:C00028)
- H2O (WATER; mnx:WATER), H2O, charge 0, SMILES [H]O[H]
EC numbers: 1.2.-.-

The same reaction in each source database:
- KEGG R06403 (myrtenal dehydrogenase): Myrtenal + H2O + Acceptor <=> Myrtenic acid + Reduced acceptor
